glycylsarcosine
Homo sapiens, Comparative Toxicogenomics Database, MeSH C004194

Glycylsarcosine results in decreased activity of protein:
- SLC15A1 (PMID 20628632)

Interactions in context:
- benazepril inhibits the reaction [SLC15A1 protein results in increased uptake of glycylsarcosine] (PMID 18713951)
- Cilazapril inhibits the reaction [SLC15A1 protein results in increased uptake of glycylsarcosine] (PMID 18713951)
- Fosinopril inhibits the reaction [SLC15A1 protein results in increased uptake of glycylsarcosine] (PMID 18713951)
- glycylsarcosine inhibits the reaction [SLC15A1 protein results in increased transport of Lisdexamfetamine Dimesylate] (PMID 20628632)
- moexipril inhibits the reaction [SLC15A1 protein results in increased uptake of glycylsarcosine] (PMID 18713951)
- Perindopril inhibits the reaction [SLC15A1 protein results in increased uptake of glycylsarcosine] (PMID 18713951)
- quinaprilat inhibits the reaction [SLC15A1 protein results in increased uptake of glycylsarcosine] (PMID 18713951)
- Quinapril inhibits the reaction [SLC15A1 protein results in increased uptake of glycylsarcosine] (PMID 18713951)
- Ramipril inhibits the reaction [SLC15A1 protein results in increased uptake of glycylsarcosine] (PMID 18713951)
- SLC15A1 protein results in increased transport of glycylsarcosine (PMID 10824137)
- SLC15A1 protein results in increased uptake of glycylsarcosine (PMID 18713951, 33007874)
- spirapril inhibits the reaction [SLC15A1 protein results in increased uptake of glycylsarcosine] (PMID 18713951)
- trandolapril inhibits the reaction [SLC15A1 protein results in increased uptake of glycylsarcosine] (PMID 18713951)
- Valganciclovir inhibits the reaction [SLC15A1 protein results in increased transport of glycylsarcosine] (PMID 10824137)
- [Zinc results in decreased activity of SLC15A1 protein] which results in decreased uptake of glycylsarcosine (PMID 14567632)
- benazepril inhibits the reaction [SLC15A2 protein results in increased uptake of glycylsarcosine] (PMID 18713951)
- Enalapril inhibits the reaction [SLC15A2 protein results in increased uptake of glycylsarcosine] (PMID 18713951)
- quinaprilat inhibits the reaction [SLC15A2 protein results in increased uptake of glycylsarcosine] (PMID 18713951)
- Quinapril inhibits the reaction [SLC15A2 protein results in increased uptake of glycylsarcosine] (PMID 18713951)
- SLC15A2 protein results in increased uptake of glycylsarcosine (PMID 33007874)
- spirapril inhibits the reaction [SLC15A2 protein results in increased uptake of glycylsarcosine] (PMID 18713951)
